Compound: Diisobutyl adipate
KEGG compound C14260

Properties:
- Formula: C14H26O4
- Exact mass: 258.1831
- Mol weight: 258.35

Cross-references:
- CAS: 141-04-8
- PubChem: 17395260
- ChEBI: 34708
- NIKKAJI: J26.287K
